A KEGG ortholog group

## Pathways
* Two-component system (map02020)

The ortholog described above: smc-like protein Sph2/3/4
KEGG ortholog K29141
Symbol: sph2_3_4
